14-(N,N-dimethylvalyloxy)paspalinine biosynthetic gene cluster (FunBGCs FBGC00483)

Organism: Aspergillus nomiae NRRL 13137
Core enzymes: TC (Pyr4), PT (DMATS)

Genes, in cluster order
- nomD (ANOM_006462; XP_015406234.1): DMATS-type prenyltransferase NomD
- nomQ (ANOM_006463; XP_015406233.1): cytochrome P450 monooxygenase NomQ
- nomB (ANOM_006464; XP_015406232.1): terpene cyclase NomB
- nomA (ANOM_006465; XP_015406231.1): hypothetical protein NomA
- nomP (ANOM_006465; XP_015406231.1): cytochrome P450 monooxygenase NomP

References: PMID 35315670, doi:10.1021/acs.orglett.2c00473